Carbamide peroxide (USP)
KEGG drug D03383
Also called: Murine ear drops (TN)

Properties:
  Formula: CH4N2O. H2O2
  Exact mass: 94.0378
  Mol weight: 94.07

Efficacy:
  Anti-infective

Classification:
  Anatomical Therapeutic Chemical (ATC) classification > B BLOOD AND BLOOD FORMING ORGANS > B05 BLOOD SUBSTITUTES AND PERFUSION SOLUTIONS > B05B I.V. SOLUTIONS > B05BC Solutions producing osmotic diuresis > B05BC02 Carbamide
  Anatomical Therapeutic Chemical (ATC) classification > D DERMATOLOGICALS > D02 EMOLLIENTS AND PROTECTIVES > D02A EMOLLIENTS AND PROTECTIVES > D02AE Carbamide products > D02AE01 Carbamide

Comment:
  ATC code: B05BC02 D02AE01
  Chemical structure group: DG00183
  Product (DG00183): D00023<JP>

Cross-references:
  CAS: 124-43-6
  PubChem: 17397529
  LigandBox: D03383
  NIKKAJI: J300.496A
